One subsystem of Curated model of A. baumannii AYE (BioModels MODEL2406250007), a genome-scale metabolic model of Acinetobacter baumannii AYE: 20 reactions and 14 genes.

1. Glutamyl-tRNA reductase, EC 1.2.1.70
   L-Glutamyl-tRNA(Glu) + H+ + Nicotinamide adenine dinucleotide phosphate - reduced → L-Glutamate 1-semialdehyde + Nicotinamide adenine dinucleotide phosphate + TRNA (Glu)  (cytosol)
   Genes: ABAYE_RS14820

2. Glutamate-1-semialdehyde aminotransferase, EC 5.4.3.8
   L-Glutamate 1-semialdehyde → 5-Amino-4-oxopentanoate  (cytosol)
   Genes: ABAYE_RS05520

3. Porphobilinogen synthase, EC 4.2.1.24
   2 5-Amino-4-oxopentanoate → 2 H2O + H+ + Porphobilinogen  (cytosol)
   Genes: ABAYE_RS14480

4. Hydroxymethylbilane synthase, EC 2.5.1.61, 4.3.1.8
   H2O + 4 Porphobilinogen → Hydroxymethylbilane + 4 Ammonium  (cytosol)
   Genes: ABAYE_RS17455

5. Uroporphyrinogen-III synthase, EC 4.2.1.75
   Hydroxymethylbilane → H2O + Uroporphyrinogen III  (cytosol)
   Genes: ABAYE_RS17450

6. Uroporphyrinogen methyltransferase, EC 2.1.1.107
   2 S-Adenosyl-L-methionine + Uroporphyrinogen III ⇌ 2 S-Adenosyl-L-homocysteine + Dihydrosirohydrochlorin + H+  (cytosol)
   Genes: ABAYE_RS04340

7. PC2DHG
   Dihydrosirohydrochlorin + H+ + Nicotinamide adenine dinucleotide phosphate → Nicotinamide adenine dinucleotide phosphate - reduced + Sirohydrochlorin  (cytosol)
   Genes: ABAYE_RS04340

8. Sirohydrochlorin ferrochelatase, EC 4.99.1.4
   Fe2+ + Sirohydrochlorin → 3 H+ + Siroheme  (cytosol)
   Genes: ABAYE_RS04340

9. Uroporphyrinogen decarboxylase (uroporphyrinogen III), EC 4.1.1.37
   4 H+ + Uroporphyrinogen III → 4 CO2 + Coproporphyrinogen III  (cytosol)
   Genes: ABAYE_RS05970

10. Oxygen Independent coproporphyrinogen-III oxidase, EC 1.3.98.3, 1.3.99.22
   2 S-Adenosyl-L-methionine + Coproporphyrinogen III → 2 CO2 + 2 5'-Deoxyadenosine + 2 L-Methionine + Protoporphyrinogen IX  (cytosol)
   Genes: ABAYE_RS03905 or ABAYE_RS16805

11. Uroporphyrinogen decarboxylase (uroporphyrinogen I), EC 4.1.1.37
   4 H+ + Uroporphyrinogen I ⇌ 4 CO2 + Coproporphyrinogen I  (cytosol)
   Genes: ABAYE_RS05970

12. Ferrochelatase, EC 4.99.1.1
   Fe2+ + Protoporphyrin → 2 H+ + Protoheme C34H30FeN4O4  (cytosol)
   Genes: ABAYE_RS16875

13. Heme O synthase, EC 2.5.1.-
   Farnesyl diphosphate + H2O + Protoheme C34H30FeN4O4 ⇌ Heme O C49H56FeN4O5 + Diphosphate  (cytosol)
   Genes: ABAYE_RS07335

14. Cob(I)yrinic acid a,c-diamide adenosyltransferase, EC 2.5.1.17
   ATP + Cob(I)yrinate a,c diamide + H+ ⇌ Adenosyl cobyrinate diamide + Inorganic triphosphate  (cytosol)
   Genes: ABAYE_RS03570

15. Cobinamide adenyltransferase, EC 2.5.1.17
   ATP + Cobinamide + H+ ⇌ Adenosyl cobinamide + Inorganic triphosphate  (cytosol)
   Genes: ABAYE_RS03570

16. Adenosyl cobinamide kinase, EC 2.7.1.156
   Adenosyl cobinamide + ATP → Adenosyl cobinamide phosphate + ADP + H+  (cytosol)
   Genes: ABAYE_RS10200

17. Adenosyl cobinamide phosphate guanyltransferase, EC 2.7.7.62
   Adenosyl cobinamide phosphate + GTP + H+ → Adenosine-GDP-cobinamide + Diphosphate  (cytosol)
   Genes: ABAYE_RS10200

18. Adenosylcobalamin 5'-phosphate synthase, EC 2.7.8.26
   Adenosine-GDP-cobinamide + N1-(alpha-D-ribosyl)-5,6-dimethylbenzimidazole → Adenosylcobalamin + GMP + H+  (cytosol)
   Genes: ABAYE_RS10180

19. GDOCBIK
   Adenosyl cobinamide + GTP → Adenosyl cobinamide phosphate + GDP + H+  (cytosol)
   Genes: ABAYE_RS10200

20. Cob(I)alamin adenosyltransferase, EC 2.5.1.17
   ATP + Cob(I)alamin + H+ → Adenosylcobalamin + Inorganic triphosphate  (cytosol)
   Genes: ABAYE_RS03570

Subsystem: Porphyrin and chlorophyll metabolism